S15 - Pasteurellales
Pasteurellales, RegPrecise 3

Biological process: Ribosome biogenesis
Regulator family: RF00114
Regulator type: RNA regulatory element
Genomes: Haemophilus influenzae Rd KW20 (2 genes); Mannheimia succiniciproducens MBEL55E (1 genes); Haemophilus somnus 2336 (1 genes); Haemophilus ducreyi 35000HP (1 genes); Pasteurella multocida subsp. multocida str. Pm70 (1 genes); Actinobacillus succinogenes 130Z (1 genes); Actinobacillus pleuropneumoniae serovar 7 str. AP76 (1 genes); Haemophilus parasuis SH0165 (1 genes); Aggregatibacter aphrophilus NJ8700 (1 genes)

Regulated gene orthologs, most conserved first:
- rpsO (SSU ribosomal protein S15p (S13e)): 9 of 9 genomes (HI1328, MS0699, HSM_0776, HD1738, PM0301, Asuc_1812, APP7_1062, HAPS_1131, NT05HA_2369)
